An enzyme

Reaction
L-alanine + 2-oxoglutarate = pyruvate + L-glutamate

Reactions in KEGG
L-Alanine + 2-Oxoglutarate <=> Pyruvate + L-Glutamate (R00258)

Substrates
L-alanine; 2-oxoglutarate

Products
pyruvate; L-glutamate

Pathways
Arginine biosynthesis (map00220)
Alanine, aspartate and glutamate metabolism (map00250)
Carbon fixation in photosynthetic organisms (map00710)
Metabolic pathways (map01100)
Microbial metabolism in diverse environments (map01120)

This enzyme is alanine transaminase.
EC 2.6.1.2
Class: Transferases > Transferring nitrogenous groups > Transaminases
Systematic name: L-alanine:2-oxoglutarate aminotransferase
Also called: glutamic-pyruvic transaminase; glutamic-alanine transaminase; GPT (ambiguous); alanine aminotransferase; alanine-alpha-ketoglutarate aminotransferase; alanine-pyruvate aminotransferase; ALT; glutamic acid-pyruvic acid transaminase; glutamic-pyruvic aminotransferase; L-alanine aminotransferase; L-alanine transaminase; L-alanine-alpha-ketoglutarate aminotransferase; pyruvate transaminase; pyruvate-alanine aminotransferase; pyruvate-glutamate transaminase

Comment
A pyridoxal-phosphate protein. 2-Aminobutanoate can act slowly instead of alanine.

Orthologs
alanine-synthesizing transaminase (alaA, K14260): E. coli alaA
glutamate--glyoxylate aminotransferase (GGAT, K14272): Arabidopsis GGT1, AOAT2
alanine transaminase (GPT, ALT, K00814): human GPT, GPT2; budding yeast ALT2, ALT1; Arabidopsis AlaAT1, ALAAT2

History
EC 2.6.1.2 created 1961

References
Dumitru IF et al. Chromatographic purification, crystallization and study of vegetable L-alanine: 2-oxoglutarate-aminotransferase properties. Experientia 26:837-8 (1970) PMID:5452003
Dumitru IF et al. L-Alanine: 2-oxoglutarate-aminotransferase chromatographic purification and crystallization of the enzyme from seeds of Glycine hispida var Cheepeura. Rev Roum Biochim 7:31-44 (1970)
GREEN DE et al. Transaminases. J Biol Chem 161:559-82 (1945) PMID:21006939
Iordachescu D et al. Comparative biochemical studies concerning L-alanine: 2-oxoglutarate-aminotransferase from the liver and the bile of swines. Rev Roum Biochim 20:173-179 (1983)
WILSON DG et al. Transamination reactions in plants. J Biol Chem 208:863-74 (1954) PMID:13174595
